Data on one enzyme class from the literature (BRENDA) (part 9 of 10)
Reaction: broad endopeptidase specificity. Cleaves Glu-Val-Asn-Leu-/-Asp-Ala-Glu-Phe in the Swedish variant of Alzheimer's amyloid precursor protein

Butler, C.R.; Brodney, M.A.; Beck, E.M.; Barreiro, G.; Nolan, C.E.; Pan, F.; Vajdos, F.; Parris, K.; Varghese, A.H.; Helal, C.J.; Lira, R.; Doran, S.D.; Riddell, D.R.; Buzon, L.M.; Dutra, J.K.; Martinez-Alsina, L.A.; Ogilvie, K.; Murray, J.C.; Young, J.M.; Atchison, K.; Robshaw, A.; Gonzales, C.; Wang, J.; Zhang, Y.; O'Neill, B.T. Discovery of a series of efficient, centrally efficacious BACE1 inhibitors through structure-based drug design (2015), J. Med. Chem., 58, 2678-2702.
Organisms: Homo sapiens
Substrates and products: biotin-GLTNIKTEEISEISYEVEFR-C[Oregon Green]-KK-OH + H2O -> ?
Inhibitors (-): (4aR,6R,8aS)-8a-(2,4-difluorophenyl)-6-(fluoromethyl)-4,4a,5,6,8,8a-hexahydropyrano[3,4-d][1,3]thiazin-2-amine (upon oral administration, inhibitor exhibits robust brain availability and is efficacious in lowering central amyloid beta levels in mouse and dog. Chronic treatment in aged PS1/APP mice effects a decrease in the number and size of amyloid-beta-derived plaques. Evaluation of the inhibitor in a 2-week exploratory toxicology study exhibits no accumulation of autofluorescent material in retinal pigment epithelium or histology findings in the eye)
IC50: 0.00107 mM for (4aR,6R,8aS)-8a-(2,4-difluorophenyl)-6-(fluoromethyl)-4,4a,5,6,8,8a-hexahydropyrano[3,4-d][1,3]thiazin-2-amine (pH 4.5, 37°C)
Source tissue: H4 neuroglioma cell

van Bebber, F.; Hruscha, A.; Willem, M.; Schmid, B.; Haass, C. Loss of Bace2 in zebrafish affects melanocyte migration and is distinct from Bace1 knock out phenotypes (2013), J. Neurochem., 127, 471-481.
Organisms: Danio rerio
Function: physiological function (homozygous bace1 mutants are hypomyelinated in the peripheral nervous system while the central nervous system is not affected. The number of mechanosensory neuromasts is elevated. Double homozygous Bace1/Bace2 fish do not enhance the single mutant phenotypes indicating non-redundant distinct physiological functions. Single homozygous bace1 mutants as well as double homozygous bace1 and bace2 mutants are viable and fertile)

Georgievska, B.; Gustavsson, S.; Lundkvist, J.; Neelissen, J.; Eketjaell, S.; Ramberg, V.; Bueters, T.; Agerman, K.; Jureus, A.; Svensson, S.; Berg, S.; Faelting, J.; Lendahl, U. Revisiting the peripheral sink hypothesis: inhibiting BACE1 activity in the periphery does not alter beta-amyloid levels in the CNS (2015), J. Neurochem., 132, 477-486.
Organisms: Mus musculus
Inhibitors (-): 4-fluoro-1-(pyridin-4-yl)-1-[3-(pyrimidin-5-yl)phenyl]-1H-isoindol-3-amine (i.e. AZ2000. Inhibitor with improved brain disposition, reduces amyloid beta levels in both brain and periphery already after acute dosing. Mice heterozygous for BACE1, display a 62% reduction in plasma amyloid beta40 levels, whereas brain amyloid beta40 is only lowered by 11%)
Function: physiological function (selective inhibition of peripheral BACE1 activity in wild-type mice or mice over-expressing amyloid precursor protein reduces amyloid beta levels in the periphery but not in the brain, not even after chronic treatment over several months. BACE1 inhibitor 4-fluoro-1-(pyridin-4-yl)-1-[3-(pyrimidin-5-yl)phenyl]-1H-isoindol-3-amine with improved brain disposition reduces amyloid beta levels in both brain and periphery already after acute dosing. Mice heterozygous for BACE1, display a 62% reduction in plasma amyloid beta40 levels, whereas brain amyloid beta40 is only lowered by 11%)

Wu, G.; Sankaranarayanan, S.; Wong, J.; Tugusheva, K.; Michener, M.S.; Shi, X.; Cook, J.J.; Simon, A.J.; Savage, M.J. Characterization of plasma beta-secretase (BACE1) activity and soluble amyloid precursor proteins as potential biomarkers for Alzheimer's disease (2012), J. Neurosci. Res., 90, 2247-2258.
Organisms: Homo sapiens, Macaca mulatta
Source tissue: plasma [Homo sapiens, Macaca mulatta]
Application: analysis (development and validation of novel plasma BACE activity, soluble amyloid precursor proteins alpha and beta assays. Plasma BACE activity assay is sensitive and specific) [Homo sapiens]; medicine (BACE1 but not gamma-secretase inhibition leads to significant lowering of plasma soluble amyloid precursor protein beta with concurrent elevation of plasma soluble amyloid precursor protein alpha. Alzheimer's disease subjects show a significant increase in plasma BACE1 activity, soluble amyloid precursor proteins alpha and beta, and amyloid beta42 compared with age-matched controls) [Macaca mulatta]

Gautam, V.; DAvanzo, C.; Hebisch, M.; Kovacs, D.; Kim, D. BACE1 activity regulates cell surface contactin-2 levels (2014), Mol. Neurodegener., 9, 004.
Organisms: Cricetulus griseus
Substrates and products: contactin-2 + H2O -> ? (substrate is a GPI-anchored cell adhesion molecule; product: mouse and human contactin-2 are physiological substrates for BACE1. BACE1-mediated contactin-2 cleavage tightly regulates the surface expression of contactin-2 in neuronal cells)
Source tissue: CHO cell

Mirsafian, H.; Mat Ripen, A.; Merican, A.F.; Bin Mohamad, S. Amino acid sequence and structural comparison of BACE1 and BACE2 using evolutionary trace method (2014), ScientificWorldJournal, 2014, 482463.
Organisms: Homo sapiens
Crystal structure: evolutionary trace analysis identifies group-specific residues in the ligand binding sites of BACE1, and BACE2, EC 3.4.23.45.The residues are Pro70, Ile110, Ile126, andAsn233 of BACE1 substituting Lys86, Leu126, Leu142, and Leu246 of BACE2, respectively.These group-specific residues would be the reason for cleavage site selectivity in BACE1 and BACE2 biological function

Winneroski, L.L.; Schiffler, M.A.; Erickson, J.A.; May, P.C.; Monk, S.A.; Timm, D.E.; Audia, J.E.; Beck, J.P.; Boggs, L.N.; Borders, A.R.; Boyer, R.D.; Brier, R.A.; Hudziak, K.J.; Klimkowski, V.J.; Garcia Losada, P.; Mathes, B.M.; Stout, S.L.; Watson, B.M.; Mergott, D.J. Preparation and biological evaluation of conformationally constrained BACE1 inhibitors (2015), Bioorg. Med. Chem., 23, 3260-3268 .
Organisms: Homo sapiens
Natural substrates and products: amyloid-beta precursor protein + H2O -> ?
Inhibitors (-): (+)-N-((4S,4aS,6S,8aR)-10-amino-4,4a,5,6,7,8-hexahydro-1H,3H-4,8a-(epithiomethenoazeno)isochromen-6-yl)-3-chlorobenzamide; 2-amino-4a,5,6,7,8,8a-hexahydro-4H-3,1-benzothiazin-6-yl 3-chlorobenzoate; 4a,5,6,7,8,8a-hexahydro-4H-3,1-benzothiazin-2-amine; LY2811376; LY2886721; N-((4aRS,6RS,8aSR)-2-amino-5,6,7,8-tetrahydro-4H-4a,8a-(methanooxymethano)benzo[d][1,3]thiazin-6-yl)-3-chlorobenzamide; N-(2-amino-4a,5,6,7,8,8a-hexahydro-4H-3,1-benzothiazin-6-yl)-3-chlorobenzamide; N-(2-amino-4a,5,6,7,8,8a-hexahydro-4H-3,1-benzothiazin-6-yl)-5-fluoropyridine-2-carboxamide; N-(2-amino-4a,5,6,7,8,8a-hexahydro-4H-3,1-benzothiazin-6-yl)benzamide
IC50: 0.00183 mM for N-(2-amino-4a,5,6,7,8,8a-hexahydro-4H-3,1-benzothiazin-6-yl)-3-chlorobenzamide (pH and temperature not specified in the publication); 0.00225 mM for (+)-N-((4S,4aS,6S,8aR)-10-amino-4,4a,5,6,7,8-hexahydro-1H,3H-4,8a-(epithiomethenoazeno)isochromen-6-yl)-3-chlorobenzamide (pH and temperature not specified in the publication); 0.0361 mM for N-((4aRS,6RS,8aSR)-2-amino-5,6,7,8-tetrahydro-4H-4a,8a-(methanooxymethano)benzo[d][1,3]thiazin-6-yl)-3-chlorobenzamide (pH and temperature not specified in the publication); 4 mM for 4a,5,6,7,8,8a-hexahydro-4H-3,1-benzothiazin-2-amine (pH and temperature not specified in the publication)

Innocenti, R.; Lenci, E.; Menchi, G.; Pupi, A.; Trabocchi, A. Design and synthesis of bicyclic acetals as beta secretase (BACE1) inhibitors (2017), Bioorg. Med. Chem., 25, 5077-5083 .
Organisms: Homo sapiens
Natural substrates and products: amyloid-beta precursor protein + H2O -> ?
Inhibitors (-): (1R,4S,5R,7R)-3,4-dibenzyl-2-oxo-N-(prop-2-yn-1-yl)-6,8-dioxa-3-azabicyclo[3.2.1]octane-7-carboxamide (32% inhibition at 0.01 mM); (1R,4S,5R,7R)-3,4-dibenzyl-7-(piperidin-1-ylcarbonyl)-6,8-dioxa-3-azabicyclo[3.2.1]octan-2-one (46% inhibition at 0.01 mM); (1R,5R,7R)-3-benzyl-7-(piperidin-1-ylcarbonyl)-6,8-dioxa-3-azabicyclo[3.2.1]octan-2-one (10% inhibition at 0.01 mM); (1R,5R,7R)-3-benzyl-N-[(2S)-1-hydroxy-4-methylpentan-2-yl]-2-oxo-6,8-dioxa-3-azabicyclo[3.2.1]octane-7-carboxamide (8% inhibition at 0.01 mM); ethyl 4-[[(1R,4S,5R,7R)-3,4-dibenzyl-2-thioxo-6,8-dioxa-3-azabicyclo[3.2.1]oct-7-yl]carbonyl]piperazine-1-carboxylate (9% inhibition at 0.01 mM); ethyl 4-[[(1R,5R,7R)-3-benzyl-2-thioxo-6,8-dioxa-3-azabicyclo[3.2.1]oct-7-yl]carbonyl]piperazine-1-carboxylate (29% inhibition at 0.01 mM); methyl (1R,4S,5R,7R)-3,4-dibenzyl-2-thioxo-6,8-dioxa-3-azabicyclo[3.2.1]octane-7-carboxylate (16% inhibition at 0.01 mM); methyl (1R,5R,7R)-3-benzyl-2-thioxo-6,8-dioxa-3-azabicyclo[3.2.1]octane-7-carboxylate (16% inhibition at 0.01 mM); methyl (1S,4R,5S,7S)-3,4-dibenzyl-2-thioxo-6,8-dioxa-3-azabicyclo[3.2.1]octane-7-carboxylate (16% inhibition at 0.01 mM); [(1R,4S,5R,7R)-3,4-dibenzyl-2-thioxo-6,8-dioxa-3-azabicyclo[3.2.1]oct-7-yl](morpholin-4-yl)methanone (61% inhibition at 0.01 mM); [(1R,5R,7R)-3-benzyl-2-thioxo-6,8-dioxa-3-azabicyclo[3.2.1]oct-7-yl](morpholin-4-yl)methanone (15% inhibition at 0.01 mM); [(1S,4R,5S,7S)-3,4-dibenzyl-2-thioxo-6,8-dioxa-3-azabicyclo[3.2.1]oct-7-yl](morpholin-4-yl)methanone (5% inhibition at 0.01 mM)

Ghosh, A.K.; Ghosh, K.; Brindisi, M.; Lendy, E.K.; Yen, Y.C.; Kumaragurubaran, N.; Huang, X.; Tang, J.; Mesecar, A.D. Design, synthesis, X-ray studies, and biological evaluation of novel BACE1 inhibitors with bicyclic isoxazoline carboxamides as the P3 ligand (2018), Bioorg. Med. Chem. Lett., 28, 2605-2610 .
Organisms: Homo sapiens
Natural substrates and products: amyloid-beta precursor protein + H2O -> ?
Inhibitors (-): (3aR,6aS)-N-[(2R)-1-([(2S,3R)-3-hydroxy-4-[(3-methoxybenzyl)amino]-1-phenylbutan-2-yl]amino)-3-(methylsulfonyl)-1-oxopropan-2-yl]-3a,4,5,6a-tetrahydrofuro[3,2-d][1,2]oxazole-3-carboxamide; (3aR,6aS)-N-[(4R,7S,8S,10R,13S)-8-hydroxy-10,17-dimethyl-7-(2-methylpropyl)-2,2-dioxido-5,11,14-trioxo-13-(propan-2-yl)-2l6-thia-6,12,15-triazaoctadecan-4-yl]-3a,4,5,6a-tetrahydrofuro[3,2-d][1,2]oxazole-3-carboxamide; (3aR,6aS)-N-[(4R,7S,8S,10R,13S)-8-hydroxy-10,17-dimethyl-7-(2-methylpropyl)-5,11,14-trioxo-13-(propan-2-yl)-2-thia-6,12,15-triazaoctadecan-4-yl]-3a,4,5,6a-tetrahydrofuro[3,2-d][1,2]oxazole-3-carboxamide; (3aR,7aS)-N-[(4R,7S,8S,10R,13S)-8-hydroxy-10,17-dimethyl-7-(2-methylpropyl)-2,2-dioxido-5,11,14-trioxo-13-(propan-2-yl)-2l6-thia-6,12,15-triazaoctadecan-4-yl]-3a,5,6,7a-tetrahydro-4H-pyrano[3,2-d][1,2]oxazole-3-carboxamide; (3aS,6aR)-N-[(2R)-1-([(2S,3R)-3-hydroxy-4-[(3-methoxybenzyl)amino]-1-phenylbutan-2-yl]amino)-3-(methylsulfonyl)-1-oxopropan-2-yl]-3a,4,5,6a-tetrahydrofuro[3,2-d][1,2]oxazole-3-carboxamide; (3aS,6aR)-N-[(4R,7S,8S,10R,13S)-8-hydroxy-10,17-dimethyl-7-(2-methylpropyl)-2,2-dioxido-5,11,14-trioxo-13-(propan-2-yl)-2l6-thia-6,12,15-triazaoctadecan-4-yl]-3a,4,5,6a-tetrahydrofuro[3,2-d][1,2]oxazole-3-carboxamide; (3aS,6aR)-N-[(4R,7S,8S,10R,13S)-8-hydroxy-10,17-dimethyl-7-(2-methylpropyl)-5,11,14-trioxo-13-(propan-2-yl)-2-thia-6,12,15-triazaoctadecan-4-yl]-3a,4,5,6a-tetrahydrofuro[3,2-d][1,2]oxazole-3-carboxamide; (3aS,7aR)-N-[(4R,7S,8S,10R,13S)-8-hydroxy-10,17-dimethyl-7-(2-methylpropyl)-2,2-dioxido-5,11,14-trioxo-13-(propan-2-yl)-2l6-thia-6,12,15-triazaoctadecan-4-yl]-3a,5,6,7a-tetrahydro-4H-pyrano[3,2-d][1,2]oxazole-3-carboxamide; OM99-2; tert-butyl [(2S)-3-[[(4S,5S,7R)-5-hydroxy-2,7-dimethyl-8-([(2S)-3-methyl-1-[(2-methylpropyl)amino]-1-oxobutan-2-yl]amino)-8-oxooctan-4-yl]amino]-3-oxo-2-[[(3aR,6aS)-3a,4,5,6a-tetrahydrofuro[3,2-d][1,2]oxazol-3-ylcarbonyl]amino]propyl]carbamate; tert-butyl [(2S)-3-[[(4S,5S,7R)-5-hydroxy-2,7-dimethyl-8-([(2S)-3-methyl-1-[(2-methylpropyl)amino]-1-oxobutan-2-yl]amino)-8-oxooctan-4-yl]amino]-3-oxo-2-[[(3aS,6aR)-3a,4,5,6a-tetrahydrofuro[3,2-d][1,2]oxazol-3-ylcarbonyl]amino]propyl]carbamate
Ki: 0.0000109 mM for (3aR,6aS)-N-[(4R,7S,8S,10R,13S)-8-hydroxy-10,17-dimethyl-7-(2-methylpropyl)-5,11,14-trioxo-13-(propan-2-yl)-2-thia-6,12,15-triazaoctadecan-4-yl]-3a,4,5,6a-tetrahydrofuro[3,2-d][1,2]oxazole-3-carboxamide (pH and temperature not specified in the publication); 0.0000281 mM for (3aR,7aS)-N-[(4R,7S,8S,10R,13S)-8-hydroxy-10,17-dimethyl-7-(2-methylpropyl)-2,2-dioxido-5,11,14-trioxo-13-(propan-2-yl)-2l6-thia-6,12,15-triazaoctadecan-4-yl]-3a,5,6,7a-tetrahydro-4H-pyrano[3,2-d][1,2]oxazole-3-carboxamide (pH and temperature not specified in the publication); 0.0001105 mM for (3aR,6aS)-N-[(4R,7S,8S,10R,13S)-8-hydroxy-10,17-dimethyl-7-(2-methylpropyl)-2,2-dioxido-5,11,14-trioxo-13-(propan-2-yl)-2l6-thia-6,12,15-triazaoctadecan-4-yl]-3a,4,5,6a-tetrahydrofuro[3,2-d][1,2]oxazole-3-carboxamide (pH and temperature not specified in the publication); 0.0002799 mM for (3aS,6aR)-N-[(4R,7S,8S,10R,13S)-8-hydroxy-10,17-dimethyl-7-(2-methylpropyl)-2,2-dioxido-5,11,14-trioxo-13-(propan-2-yl)-2l6-thia-6,12,15-triazaoctadecan-4-yl]-3a,4,5,6a-tetrahydrofuro[3,2-d][1,2]oxazole-3-carboxamide (pH and temperature not specified in the publication); 0.0005537 mM for (3aS,6aR)-N-[(4R,7S,8S,10R,13S)-8-hydroxy-10,17-dimethyl-7-(2-methylpropyl)-5,11,14-trioxo-13-(propan-2-yl)-2-thia-6,12,15-triazaoctadecan-4-yl]-3a,4,5,6a-tetrahydrofuro[3,2-d][1,2]oxazole-3-carboxamide (pH and temperature not specified in the publication); 0.00063 mM for (3aS,7aR)-N-[(4R,7S,8S,10R,13S)-8-hydroxy-10,17-dimethyl-7-(2-methylpropyl)-2,2-dioxido-5,11,14-trioxo-13-(propan-2-yl)-2l6-thia-6,12,15-triazaoctadecan-4-yl]-3a,5,6,7a-tetrahydro-4H-pyrano[3,2-d][1,2]oxazole-3-carboxamide (pH and temperature not specified in the publication); 0.0008086 mM for tert-butyl [(2S)-3-[[(4S,5S,7R)-5-hydroxy-2,7-dimethyl-8-([(2S)-3-methyl-1-[(2-methylpropyl)amino]-1-oxobutan-2-yl]amino)-8-oxooctan-4-yl]amino]-3-oxo-2-[[(3aR,6aS)-3a,4,5,6a-tetrahydrofuro[3,2-d][1,2]oxazol-3-ylcarbonyl]amino]propyl]carbamate (pH and temperature not specified in the publication); 0.004124 mM for tert-butyl [(2S)-3-[[(4S,5S,7R)-5-hydroxy-2,7-dimethyl-8-([(2S)-3-methyl-1-[(2-methylpropyl)amino]-1-oxobutan-2-yl]amino)-8-oxooctan-4-yl]amino]-3-oxo-2-[[(3aS,6aR)-3a,4,5,6a-tetrahydrofuro[3,2-d][1,2]oxazol-3-ylcarbonyl]amino]propyl]carbamate (pH and temperature not specified in the publication); 0.028758 mM for (3aS,6aR)-N-[(2R)-1-([(2S,3R)-3-hydroxy-4-[(3-methoxybenzyl)amino]-1-phenylbutan-2-yl]amino)-3-(methylsulfonyl)-1-oxopropan-2-yl]-3a,4,5,6a-tetrahydrofuro[3,2-d][1,2]oxazole-3-carboxamide (pH and temperature not specified in the publication); 0.041126 mM for (3aR,6aS)-N-[(2R)-1-([(2S,3R)-3-hydroxy-4-[(3-methoxybenzyl)amino]-1-phenylbutan-2-yl]amino)-3-(methylsulfonyl)-1-oxopropan-2-yl]-3a,4,5,6a-tetrahydrofuro[3,2-d][1,2]oxazole-3-carboxamide (pH and temperature not specified in the publication)

Vnencak, M.; Schoelvinck, M.L.; Schwarzacher, S.W.; Deller, T.; Willem, M.; Jedlicka, P. Lack of beta-amyloid cleaving enzyme-1 (BACE1) impairs long-term synaptic plasticity but enhances granule cell excitability and oscillatory activity in the dentate gyrus in vivo (2019), Brain Struct. Funct., 224, 1279-1290 .
Organisms: Mus musculus
Natural substrates and products: amyloid-beta precursor protein + H2O -> ?
Function: malfunction (loss of enzyme in the dentate gyrus leads to increased granule cell excitability, indicated by enhanced efficiency of synaptic potentials to generate granule cell spikes. The increase in granule cell excitability is accompanied by prolonged paired-pulse inhibition, altered network gamma oscillations, and impaired synaptic plasticity at entorhinal-dentate synapses of the perforant path); physiological function (the enzyme is important for normal dentate gyrus network function)
Source tissue: brain; dentate granule cell

Ghosh, A.K.; Reddy, B.S.; Yen, Y.C.; Cardenas, E.; Rao, K.V.; Downs, D.; Huang, X.; Tang, J.; Mesecar, A.D. Design of potent and highly selective inhibitors for human beta-secretase 2 (memapsin 1), a target for type 2 diabetes (2016), Chem. Sci., 7, 3117-3122 .
Organisms: Homo sapiens
Substrates and products: collectrin + H2O -> ?
Inhibitors (-): N'-[(2S,3R)-3-hydroxy-4-([(2S,3S)-3-hydroxy-1-[(2-methylpropyl)amino]-1-oxobutan-2-yl]amino)-1-phenylbutan-2-yl]-N,5-dimethyl-N-[(1R)-1-phenylethyl]benzene-1,3-dicarboxamide; N'-[(2S,3R)-3-hydroxy-4-([(2S,3S)-3-hydroxy-1-[(2-methylpropyl)amino]-1-oxobutan-2-yl]amino)-1-phenylbutan-2-yl]-N-methyl-5-[methyl(methylsulfonyl)amino]-N-[(1R)-1-phenylethyl]benzene-1,3-dicarboxamide; N'-[(2S,3R)-3-hydroxy-4-([(2S,3S)-3-hydroxy-1-[(2-methylpropyl)amino]-1-oxohexan-2-yl]amino)-1-phenylbutan-2-yl]-N,5-dimethyl-N-[(1R)-1-phenylethyl]benzene-1,3-dicarboxamide; N'-[(2S,3R)-3-hydroxy-4-([(2S,3S)-3-hydroxy-1-[(2-methylpropyl)amino]-1-oxohexan-2-yl]amino)-1-phenylbutan-2-yl]-N-methyl-N-[(1R)-1-phenylethyl]benzene-1,3-dicarboxamide; N'-[(2S,3R)-3-hydroxy-4-[(3-methoxybenzyl)amino]-1-phenylbutan-2-yl]-N,5-dimethyl-N-[(1R)-1-phenylethyl]benzene-1,3-dicarboxamide; N-[(2S,3R)-3-hydroxy-4-([(2S,3S)-3-hydroxy-1-[(2-methylpropyl)amino]-1-oxobutan-2-yl]amino)-1-phenylbutan-2-yl]-5-methyl-N'-[(1R)-1-phenylethyl]benzene-1,3-dicarboxamide; N-[(2S,3R)-3-hydroxy-4-([(2S,3S)-3-hydroxy-1-[(2-methylpropyl)amino]-1-oxobutan-2-yl]amino)-1-phenylbutan-2-yl]-5-[methyl(methylsulfonyl)amino]-N'-[(1R)-1-phenylethyl]benzene-1,3-dicarboxamide; N-[(2S,3R)-3-hydroxy-4-[(3-methoxybenzyl)amino]-1-phenylbutan-2-yl]-5-[methyl(methylsulfonyl)amino]-N'-[(1R)-1-phenylethyl]benzene-1,3-dicarboxamide; N-[3-(2-amino-4-methyl-5,6-dihydro-4H-1,3-thiazin-4-yl)-4-fluorophenyl]-5-chloropyridine-2-carboxamide
Ki: 0.0000018 mM for N-[(2S,3R)-3-hydroxy-4-[(3-methoxybenzyl)amino]-1-phenylbutan-2-yl]-5-[methyl(methylsulfonyl)amino]-N'-[(1R)-1-phenylethyl]benzene-1,3-dicarboxamide (pH and temperature not specified in the publication); 0.0000456 mM for N-[(2S,3R)-3-hydroxy-4-([(2S,3S)-3-hydroxy-1-[(2-methylpropyl)amino]-1-oxobutan-2-yl]amino)-1-phenylbutan-2-yl]-5-[methyl(methylsulfonyl)amino]-N'-[(1R)-1-phenylethyl]benzene-1,3-dicarboxamide (pH and temperature not specified in the publication); 0.000563 mM for N'-[(2S,3R)-3-hydroxy-4-([(2S,3S)-3-hydroxy-1-[(2-methylpropyl)amino]-1-oxohexan-2-yl]amino)-1-phenylbutan-2-yl]-N,5-dimethyl-N-[(1R)-1-phenylethyl]benzene-1,3-dicarboxamide (pH and temperature not specified in the publication); 0.000731 mM for N-[(2S,3R)-3-hydroxy-4-([(2S,3S)-3-hydroxy-1-[(2-methylpropyl)amino]-1-oxobutan-2-yl]amino)-1-phenylbutan-2-yl]-5-methyl-N'-[(1R)-1-phenylethyl]benzene-1,3-dicarboxamide (pH and temperature not specified in the publication); 0.0008373 mM for N'-[(2S,3R)-3-hydroxy-4-[(3-methoxybenzyl)amino]-1-phenylbutan-2-yl]-N,5-dimethyl-N-[(1R)-1-phenylethyl]benzene-1,3-dicarboxamide (pH and temperature not specified in the publication); 0.001657 mM for N'-[(2S,3R)-3-hydroxy-4-([(2S,3S)-3-hydroxy-1-[(2-methylpropyl)amino]-1-oxobutan-2-yl]amino)-1-phenylbutan-2-yl]-N,5-dimethyl-N-[(1R)-1-phenylethyl]benzene-1,3-dicarboxamide (pH and temperature not specified in the publication); 0.001812 mM for N'-[(2S,3R)-3-hydroxy-4-([(2S,3S)-3-hydroxy-1-[(2-methylpropyl)amino]-1-oxobutan-2-yl]amino)-1-phenylbutan-2-yl]-N-methyl-5-[methyl(methylsulfonyl)amino]-N-[(1R)-1-phenylethyl]benzene-1,3-dicarboxamide (pH and temperature not specified in the publication); 0.005244 mM for N'-[(2S,3R)-3-hydroxy-4-([(2S,3S)-3-hydroxy-1-[(2-methylpropyl)amino]-1-oxohexan-2-yl]amino)-1-phenylbutan-2-yl]-N-methyl-N-[(1R)-1-phenylethyl]benzene-1,3-dicarboxamide (pH and temperature not specified in the publication)
Localisation: membrane

Ghosh, A.K.; Brindisi, M.; Yen, Y.C.; Lendy, E.K.; Kovela, S.; Cardenas, E.L.; Reddy, B.S.; Rao, K.V.; Downs, D.; Huang, X.; Tang, J.; Mesecar, A.D. Highly selective and potent human beta-secretase 2 (BACE2) inhibitors against type 2 diabetes design, synthesis, X-ray structure and structure-activity relationship studies (2019), ChemMedChem, 14, 545-560 .
Organisms: Homo sapiens
Natural substrates and products: amyloid-beta precursor protein + H2O -> ?
Inhibitors (-): N1-((2S,3R)-3-hydroxy-1-phenyl-4-((3-(trifluoromethyl)benzyl)amino)butan-2-yl)-N3,5-dimethyl-N3-((R)-1-phenylethyl)isophthalamide (more than 500fold selectivity for BACE2 over BACE1); N3-[(1S,2R)-1-benzyl-2-hydroxy-3-[[(1S,2S)-2-hydroxy-1-(isobutylcarbamoyl)pentyl]amino]propyl]-N1-methyl-N1-[(1R)-1-phenylpropyl]benzene-1,3-dicarboxamide (174000fold selectivity for BACE2 over BACE1); N3-[(1S,2R)-1-benzyl-2-hydroxy-3-[[(1S,2S)-2-hydroxy-1-(isobutylcarbamoyl)propyl]amino]propyl]-5-[methyl(methylsulfonyl)amino]-N1-[(1R)-1-phenylpropyl]benzene-1,3-dicarboxamide
Ki: 0.000000031 mM for N3-[(1S,2R)-1-benzyl-2-hydroxy-3-[[(1S,2S)-2-hydroxy-1-(isobutylcarbamoyl)pentyl]amino]propyl]-N1-methyl-N1-[(1R)-1-phenylpropyl]benzene-1,3-dicarboxamide (pH and temperature not specified in the publication); 0.0000016 mM for N1-((2S,3R)-3-hydroxy-1-phenyl-4-((3-(trifluoromethyl)benzyl)amino)butan-2-yl)-N3,5-dimethyl-N3-((R)-1-phenylethyl)isophthalamide (pH and temperature not specified in the publication)
Crystal structure: in complex with inhibitor N3-[(1S,2R)-1-benzyl-2-hydroxy-3-[[(1S,2S)-2-hydroxy-1-(isobutylcarbamoyl)propyl]amino]propyl]-5-[methyl(methylsulfonyl)amino]-N1 -[(1R)-1-phenylpropyl]benzene-1,3-dicarboxamide

Yu, T.; Paudel, P.; Seong, S.H.; Kim, J.A.; Jung, H.A.; Choi, J.S. Computational insights into beta-site amyloid precursor protein enzyme 1 (BACE1) inhibition by tanshinones and salvianolic acids from Salvia miltiorrhiza via molecular docking simulations (2018), Comput. Biol. Chem., 74, 273-285 .
Organisms: Homo sapiens
Natural substrates and products: amyloid-beta precursor protein + H2O -> ?
Substrates and products: Rh-EVNLDAEFK-quencher + H2O -> ?
Inhibitors (-): 15,16-dihydrotanshinone; 2-amino-3-[(1R)-1-cyclohexyl-2-[(cyclohexylcarbonyl)amino]ethyl]-6-phenoxyquinazolin-3-ium; 4',5,7-trimethoxyflavone; caffeic acid; cryptotanshinone; dehydrodanshenol A; deoxyneocryptotanshinone (mixed-type inhibition); ferruginol; grandifolia F; magnesium lithospermate; methyl tanshinonate; quercetin; rosmarinic acid; salvianolic acid A (competitive type inhibition); salvianolic acid B; salvianolic acid C (mixed-type inhibition); tanshinol B; tanshinonal; tanshinone I; tanshinone IIA; tanshinone IIB
IC50: 0.00918 mM for salvianolic acid C (at pH 4.5 and 23°C); 0.01049 mM for quercetin (at pH 4.5 and 23°C); 0.01153 mM for deoxyneocryptotanshinone (at pH 4.5 and 23°C); 0.01301 mM for salvianolic acid A (at pH 4.5 and 23°C); 0.02846 mM for tanshinone I (at pH 4.5 and 23°C); 0.02977 mM for rosmarinic acid (at pH 4.5 and 23°C); 0.03034 mM for dehydrodanshenol A (at pH 4.5 and 23°C); 0.03035 mM for magnesium lithospermate (at pH 4.5 and 23°C); 0.03402 mM for tanshinonal (at pH 4.5 and 23°C); 0.0356 mM for methyl tanshinonate (at pH 4.5 and 23°C); 0.03995 mM for cryptotanshinone (at pH 4.5 and 23°C); 0.04863 mM for 15,16-dihydrotanshinone (at pH 4.5 and 23°C); 0.09186 mM for tanshinone IIA (at pH 4.5 and 23°C); 0.09822 mM for tanshinol B (at pH 4.5 and 23°C); 0.10306 mM for grandifolia F (at pH 4.5 and 23°C); 0.2 mM for caffeic acid (at pH 4.5 and 23°C); 0.2 mM for ferruginol (at pH 4.5 and 23°C); 0.2 mM for tanshinone IIB (at pH 4.5 and 23°C)

Yan, G.; Hao, L.; Niu, Y.; Huang, W.; Wang, W.; Xu, F.; Liang, L.; Wang, C.; Jin, H.; Xu, P. 2-Substituted-thio-N-(4-substituted-thiazol/1H-imidazol-2-yl)acetamides as BACE1 inhibitors Synthesis, biological evaluation and docking studies (2017), Eur. J. Med. Chem., 137, 462-475 .
Organisms: Homo sapiens
Natural substrates and products: amyloid-beta precursor protein + H2O -> ?
Substrates and products: Lys-Thr-Glu-Glu-Ile-Ser-Glu-Val-Asn-Sta-Val-Ala-Glu-Phe + H2O -> ?
Inhibitors (-): 2-((4-amino-6-oxo-1,6-dihydropyrimidin-2-yl)thio)eN-(4-phenylthiazol-2-yl)acetamide (17.8% inhibition at 0.05 mM); 2-((5-amino-1,3,4-thiadiazol-2-yl)thio)eN-(4-phenylthiazol-2-yl)acetamide (21.8% inhibition at 0.05 mM); 2-((5-cyano-4-(2-methoxyphenyl)-6-oxo-1,6-dihydropyrimidin-2-yl)thio)eN-(4-(3-nitrophenyl)thiazol-2-yl)acetamide (62.4% inhibition at 0.05 mM); 2-((5-cyano-4-(2-methoxyphenyl)-6-oxo-1,6-dihydropyrimidin-2-yl)thio)eN-(4-(4-nitrophenyl)thiazol-2-yl)acetamide (77.5% inhibition at 0.05 mM); 2-((5-cyano-4-(2-methoxyphenyl)-6-oxo-1,6-dihydropyrimidin-2-yl)thio)eN-(4-phenylthiazol-2-yl)acetamide (25.9% inhibition at 0.05 mM); 2-((5-cyano-4-(3-ethoxyphenyl)-6-oxo-1,6-dihydropyrimidin-2-yl)thio)eN-(4-(4-methoxyphenyl)thiazol-2-yl)acetamide (9.4% inhibition at 0.05 mM); 2-((5-cyano-4-(3-ethoxyphenyl)-6-oxo-1,6-dihydropyrimidin-2-yl)thio)eN-(4-(4-nitrophenyl)thiazol-2-yl)acetamide (85.6% inhibition at 0.05 mM); 2-((5-cyano-4-(3-ethoxyphenyl)-6-oxo-1,6-dihydropyrimidin-2-yl)thio)eN-(4-(p-tolyl)thiazol-2-yl)acetamide (11.5% inhibition at 0.05 mM); 2-((5-cyano-4-(3-ethoxyphenyl)-6-oxo-1,6-dihydropyrimidin-2-yl)thio)eN-(4-phenyl-1H-imidazol-2-yl)acetamide (84.5% inhibition at 0.01 mM); 2-((5-cyano-4-(3-methoxyphenyl)-6-oxo-1,6-dihydropyrimidin-2-yl)thio)eN-(4-(2-nitrophenyl)thiazol-2-yl)acetamide (6.5% inhibition at 0.05 mM); 2-((5-cyano-4-(3-methoxyphenyl)-6-oxo-1,6-dihydropyrimidin-2-yl)thio)eN-(4-(3-(2-fluoropyridin-3-yl)phenyl)thiazol-2-yl)acetamide (88.7% inhibition at 0.05 mM); 2-((5-cyano-4-(3-methoxyphenyl)-6-oxo-1,6-dihydropyrimidin-2-yl)thio)eN-(4-(3-nitrophenyl)thiazol-2-yl)acetamide (78.5% inhibition at 0.05 mM); 2-((5-cyano-4-(3-methoxyphenyl)-6-oxo-1,6-dihydropyrimidin-2-yl)thio)eN-(4-(4-methoxyphenyl)thiazol-2-yl)acetamide (16.5% inhibition at 0.05 mM); 2-((5-cyano-4-(3-methoxyphenyl)-6-oxo-1,6-dihydropyrimidin-2-yl)thio)eN-(4-(4-nitrophenyl)thiazol-2-yl)acetamide (83.9% inhibition at 0.05 mM); 2-((5-cyano-4-(3-methoxyphenyl)-6-oxo-1,6-dihydropyrimidin-2-yl)thio)eN-(4-(p-tolyl)thiazol-2-yl)acetamide (8.1% inhibition at 0.05 mM); 2-((5-cyano-4-(3-methoxyphenyl)-6-oxo-1,6-dihydropyrimidin-2-yl)thio)eN-(4-phenyl-1H-imidazol-2-yl)acetamide (78.6% inhibition at 0.01 mM); 2-((5-cyano-4-(3-methoxyphenyl)-6-oxo-1,6-dihydropyrimidin-2-yl)thio)eN-(4-phenylthiazol-2-yl)acetamide (50.7% inhibition at 0.05 mM); 2-((5-cyano-4-(4-methoxyphenyl)-6-oxo-1,6-dihydropyrimidin-2-yl)thio)eN-(4-(3-nitrophenyl)thiazol-2-yl)acetamide (12.3% inhibition at 0.01 mM); 2-((5-cyano-4-(4-methoxyphenyl)-6-oxo-1,6-dihydropyrimidin-2-yl)thio)eN-(4-(4-nitrophenyl)thiazol-2-yl)acetamide (5.9% inhibition at 0.01 mM); 2-((5-cyano-4-(4-methoxyphenyl)-6-oxo-1,6-dihydropyrimidin-2-yl)thio)eN-(4-phenylthiazol-2-yl)acetamide (10.7% inhibition at 0.05 mM); 2-((5-cyano-6-oxo-4-(3-(trifluoromethoxy)phenyl)-1,6-dihydropyrimidin-2-yl)thio)eN-(4-phenylthiazol-2-yl)acetamide (85.8% inhibition at 0.05 mM); 2-((5-cyano-6-oxo-4-(3-(trifluoromethyl)phenyl)-1,6-dihydropyrimidin-2-yl)thio)eN-(4-phenylthiazol-2-yl)acetamide (82.5% inhibition at 0.05 mM); 2-((6-oxo-1,6-dihydropyrimidin-2-yl)thio)eN-(4-phenylthiazol-2-yl)acetamide (22.5% inhibition at 0.05 mM); N-(4-(3-bromophenyl)thiazol-2-yl)-2-((5-cyano-4-(3-methoxyphenyl)-6-oxo-1,6-dihydropyrimidin-2-yl)thio)acetamide (90.4% inhibition at 0.05 mM); N-(4-(4-acetamido-3,5-dichlorophenyl)thiazol-2-yl)-2-((5-cyano-4-(3-ethoxyphenyl)-6-oxo-1,6-dihydropyrimidin-2-yl)thio)acetamide (4.7% inhibition at 0.05 mM); N-(4-(4-acetamido-3,5-dichlorophenyl)thiazol-2-yl)-2-((5-cyano-4-(3-methoxyphenyl)-6-oxo-1,6-dihydropyrimidin-2-yl)thio)acetamide (1.4% inhibition at 0.05 mM); N-(4-(4-amino-3,5-dichlorophenyl)-1H-imidazol-2-yl)-2-((5-cyano-4-(3-methoxyphenyl)-6-oxo-1,6-dihydropyrimidin-2-yl)thio)acetamide (87.7% inhibition at 0.01 mM); N-(4-(4-amino-3,5-dichlorophenyl)thiazol-2-yl)-2-((5-cyano-4-(3-ethoxyphenyl)-6-oxo-1,6-dihydropyrimidin-2-yl)thio)acetamide (79.9% inhibition at 0.05 mM); N-(4-(4-amino-3,5-dichlorophenyl)thiazol-2-yl)-2-((5-cyano-4-(3-methoxyphenyl)-6-oxo-1,6-dihydropyrimidin-2-yl)thio)acetamide (91.8% inhibition at 0.05 mM)
Inhibitors (-): N-(4-(4-amino-3,5-dichlorophenyl)thiazol-2-yl)-2-((5-cyano-6-oxo-4-(3-(trifluoromethoxy)phenyl)-1,6-dihydropyrimidin-2-yl)thio)acetamide (39.6% inhibition at 0.05 mM); N-(4-(4-amino-3,5-dichlorophenyl)thiazol-2-yl)-2-((5-cyano-6-oxo-4-(3-(trifluoromethyl)phenyl)-1,6-dihydropyrimidin-2-yl)thio)acetamide (86.1% inhibition at 0.05 mM)
IC50: 0.0032 mM for N-(4-(4-amino-3,5-dichlorophenyl)-1H-imidazol-2-yl)-2-((5-cyano-4-(3-methoxyphenyl)-6-oxo-1,6-dihydropyrimidin-2-yl)thio)acetamide (at pH 4.5 and 25°C); 0.0042 mM for 2-((5-cyano-4-(3-methoxyphenyl)-6-oxo-1,6-dihydropyrimidin-2-yl)thio)eN-(4-phenyl-1H-imidazol-2-yl)acetamide (at pH 4.5 and 25°C); 0.0046 mM for 2-((5-cyano-4-(3-ethoxyphenyl)-6-oxo-1,6-dihydropyrimidin-2-yl)thio)eN-(4-phenyl-1H-imidazol-2-yl)acetamide (at pH 4.5 and 25°C); 0.0077 mM for N-(4-(4-amino-3,5-dichlorophenyl)thiazol-2-yl)-2-((5-cyano-4-(3-methoxyphenyl)-6-oxo-1,6-dihydropyrimidin-2-yl)thio)acetamide (at pH 4.5 and 25°C); 0.0134 mM for N-(4-(4-amino-3,5-dichlorophenyl)thiazol-2-yl)-2-((5-cyano-6-oxo-4-(3-(trifluoromethyl)phenyl)-1,6-dihydropyrimidin-2-yl)thio)acetamide (at pH 4.5 and 25°C); 0.0135 mM for N-(4-(4-amino-3,5-dichlorophenyl)thiazol-2-yl)-2-((5-cyano-4-(3-ethoxyphenyl)-6-oxo-1,6-dihydropyrimidin-2-yl)thio)acetamide (at pH 4.5 and 25°C); 0.015 mM for 2-((5-cyano-4-(3-ethoxyphenyl)-6-oxo-1,6-dihydropyrimidin-2-yl)thio)eN-(4-(4-nitrophenyl)thiazol-2-yl)acetamide (at pH 4.5 and 25°C); 0.015 mM for 2-((5-cyano-4-(3-methoxyphenyl)-6-oxo-1,6-dihydropyrimidin-2-yl)thio)eN-(4-(3-(2-fluoropyridin-3-yl)phenyl)thiazol-2-yl)acetamide (at pH 4.5 and 25°C); 0.0175 mM for N-(4-(3-bromophenyl)thiazol-2-yl)-2-((5-cyano-4-(3-methoxyphenyl)-6-oxo-1,6-dihydropyrimidin-2-yl)thio)acetamide (at pH 4.5 and 25°C); 0.0191 mM for 2-((5-cyano-6-oxo-4-(3-(trifluoromethyl)phenyl)-1,6-dihydropyrimidin-2-yl)thio)eN-(4-phenylthiazol-2-yl)acetamide (at pH 4.5 and 25°C); 0.0243 mM for 2-((5-cyano-4-(3-methoxyphenyl)-6-oxo-1,6-dihydropyrimidin-2-yl)thio)eN-(4-(3-nitrophenyl)thiazol-2-yl)acetamide (at pH 4.5 and 25°C); 0.0261 mM for 2-((5-cyano-4-(3-methoxyphenyl)-6-oxo-1,6-dihydropyrimidin-2-yl)thio)eN-(4-(4-nitrophenyl)thiazol-2-yl)acetamide (at pH 4.5 and 25°C); 0.0276 mM for 2-((5-cyano-4-(2-methoxyphenyl)-6-oxo-1,6-dihydropyrimidin-2-yl)thio)eN-(4-(4-nitrophenyl)thiazol-2-yl)acetamide (at pH 4.5 and 25°C); 0.0296 mM for 2-((5-cyano-6-oxo-4-(3-(trifluoromethoxy)phenyl)-1,6-dihydropyrimidin-2-yl)thio)eN-(4-phenylthiazol-2-yl)acetamide (at pH 4.5 and 25°C); 0.0374 mM for 2-((5-cyano-4-(3-methoxyphenyl)-6-oxo-1,6-dihydropyrimidin-2-yl)thio)eN-(4-phenylthiazol-2-yl)acetamide (at pH 4.5 and 25°C); 0.0386 mM for 2-((5-cyano-4-(2-methoxyphenyl)-6-oxo-1,6-dihydropyrimidin-2-yl)thio)eN-(4-(3-nitrophenyl)thiazol-2-yl)acetamide (at pH 4.5 and 25°C)
Source tissue: HEK-293 cell

Azimi, S.; Zonouzi, A.; Firuzi, O.; Iraji, A.; Saeedi, M.; Mahdavi, M.; Edraki, N. Discovery of imidazopyridines containing isoindoline-1,3-dione framework as a new class of BACE1 inhibitors Design, synthesis and SAR analysis (2017), Eur. J. Med. Chem., 138, 729-737 .
Organisms: Homo sapiens
Natural substrates and products: amyloid-beta precursor protein + H2O -> ?
Substrates and products: Rh-EVNLDAEFK-quencher + H2O -> ?
Inhibitors (-): 2-(2-(4-(6-bromo-3-(tert-butylamino)imidazo[1,2-a]pyridin-2-yl)phenoxy)propyl)isoindoline-1,3-dione (34.28% inhibition at 0.05 mM); 2-(3-(4-(3-(cyclohexylamino)-5-methylimidazo[1,2-a]pyridin-2-yl)phenoxy)propyl)isoindoline-1,3-dione (87.94% inhibition at 0.05 mM); 2-(3-(4-(3-(cyclohexylamino)-6-methylimidazo[1,2-a]pyridin-2-yl)phenoxy)propyl)isoindoline-1,3-dione (63.7% inhibition at 0.05 mM); 2-(3-(4-(3-(cyclohexylamino)-7-methylimidazo[1,2-a]pyridin-2-yl)phenoxy)propyl)isoindoline-1,3-dione (complete inhibition at 0.05 mM); 2-(3-(4-(3-(cyclohexylamino)-8-methylimidazo[1,2-a]pyridin-2-yl)phenoxy)propyl)isoindoline-1,3-dione (69.43% inhibition at 0.05 mM); 2-(3-(4-(3-(cyclohexylamino)imidazo[1,2-a]pyridin-2-yl)-2-methoxyphenoxy)propyl)isoindoline-1,3-dione (69.49% inhibition at 0.05 mM); 2-(3-(4-(3-(cyclohexylamino)imidazo[1,2-a]pyridin-2-yl)phenoxy)propyl)isoindoline-1,3-dione (less than 10% inhibition at 0.05 mM); 2-(3-(4-(3-(tert-butylamino)-6-chloroimidazo[1,2-a]pyridin-2-yl)-2-methoxyphenoxy)propyl)isoindoline-1,3-dione (37.9% inhibition at 0.05 mM); 2-(3-(4-(3-(tert-butylamino)-6-chloroimidazo[1,2-a]pyridin-2-yl)phenoxy)propyl)isoindoline-1,3-dione (32.95% inhibition at 0.05 mM); 2-(3-(4-(3-(tert-butylamino)-7-methylimidazo[1,2-a]pyridin-2-yl)phenoxy)propyl)isoindoline-1,3-dione (24.24% inhibition at 0.01 mM); 2-(3-(4-(6-bromo-3-(cyclohexylamino)imidazo[1,2-a]pyridin-2-yl)-2-methoxyphenoxy)propyl) isoindoline-1,3-dione (43.17% inhibition at 0.05 mM); 2-(3-(4-(6-bromo-3-(cyclohexylamino)imidazo[1,2-a]pyridin-2-yl)phenoxy)propyl)isoindoline-1,3-dione (45.3% inhibition at 0.05 mM); 2-(3-(4-(6-bromo-3-(tert-butylamino)imidazo[1,2-a]pyridin-2-yl)-2-methoxyphenoxy)propyl) isoindoline-1,3-dione (48.72% inhibition at 0.05 mM); 2-(3-(4-(6-chloro-3-(cyclohexylamino)imidazo[1,2-a]pyridin-2-yl)-2-methoxyphenoxy)propyl) isoindoline-1,3-dione (88.097% inhibition at 0.05 mM); 2-(3-(4-(6-chloro-3-(cyclohexylamino)imidazo[1,2-a]pyridin-2-yl)phenoxy)propyl)isoindoline-1,3-dione (19.6% inhibition at 0.05 mM); OM99-2
IC50: 0.000014 mM for OM99-2 (at pH 4.5 and 23°C); 0.00284 mM for 2-(3-(4-(3-(cyclohexylamino)-7-methylimidazo[1,2-a]pyridin-2-yl)phenoxy)propyl)isoindoline-1,3-dione (at pH 4.5 and 23°C); 0.00593 mM for 2-(3-(4-(3-(cyclohexylamino)-5-methylimidazo[1,2-a]pyridin-2-yl)phenoxy)propyl)isoindoline-1,3-dione (at pH 4.5 and 23°C); 0.0149 mM for 2-(3-(4-(6-chloro-3-(cyclohexylamino)imidazo[1,2-a]pyridin-2-yl)-2-methoxyphenoxy)propyl) isoindoline-1,3-dione (at pH 4.5 and 23°C); 0.02942 mM for 2-(3-(4-(3-(cyclohexylamino)-6-methylimidazo[1,2-a]pyridin-2-yl)phenoxy)propyl)isoindoline-1,3-dione (at pH 4.5 and 23°C)

Enzyme: EC 3.4.23.46: memapsin 2.
Butler 2015, Protein: BACE1 (P56817)
van Bebber 2013, Protein: bace1 (Q6NZT7)
Georgievska 2015, Protein: Bace1 (P56818)
Mirsafian 2014, Protein: BACE1 (P56817)
Winneroski 2015, Protein: BACE1 (P56817)
Winneroski 2015, Names used: BACE1
Innocenti 2017, Protein: BACE1 (P56817)
Innocenti 2017, Names used: BACE1; beta secretase
Ghosh 2018, Protein: BACE1 (P56817)
Ghosh 2018, Names used: BACE1
Vnencak 2019, Protein: Bace1 (P56818)
Vnencak 2019, Names used: BACE1; beta-amyloid cleaving enzyme-1
Ghosh 2016, Protein: BACE1 (P56817)
Ghosh 2016, Names used: BACE1
Ghosh 2019, Protein: BACE1 (P56817)
Ghosh 2019, Names used: BACE1; beta-site amyloid precursor protein cleaving enzyme 1
Yu 2018, Protein: BACE1 (P56817)
Yu 2018, Names used: BACE1; beta-site amyloid precursor protein enzyme 1
Yan 2017, Protein: BACE1 (P56817)
Yan 2017, Names used: BACE1
Azimi 2017, Protein: BACE1 (P56817)
Azimi 2017, Names used: BACE1